Reaction: acetyl-CoA (MNXM1104266) + 2 malonyl-CoA (MNXM1106093) + 2 H(+) (MNXM1) = 2 CO2 (MNXM13) + triacetate lactone (MNXM3376) + 3 CoA (MNXM727276)
Mass and charge balanced.
Compounds:
- acetyl-CoA (MNXM1104266; chebi:57288), C23H34N7O17P3S, charge -4, SMILES CC(=O)SCCNC(=O)CCNC(=O)[C@H](O)C(C)(C)COP(=O)([O-])OP(=O)([O-])OC[C@H]1O[C@@H](N2C=NC3=C2N=CN=C3N)[C@H](O)[C@@H]1OP(=O)([O-])[O-]
- malonyl-CoA (MNXM1106093; chebi:57384), C24H33N7O19P3S, charge -5, SMILES CC(C)(COP(=O)([O-])OP(=O)([O-])OC[C@H]1O[C@@H](N2C=NC3=C2N=CN=C3N)[C@H](O)[C@@H]1OP(=O)([O-])[O-])[C@@H](O)C(=O)NCCC(=O)NCCSC(=O)CC(=O)[O-]
- H(+) (MNXM1; mnx:PROTON), H, charge 1, SMILES [H+]
- CO2 (MNXM13; chebi:16526), CO2, charge 0, SMILES O=C=O
- triacetate lactone (MNXM3376; chebi:16458), C6H6O3, charge 0, SMILES CC1=CC(O)=CC(=O)O1
- CoA (MNXM727276; chebi:57287), C21H32N7O16P3S, charge -4, SMILES CC(C)(COP(=O)([O-])OP(=O)([O-])OC[C@H]1O[C@@H](N2C=NC3=C2N=CN=C3N)[C@H](O)[C@@H]1OP(=O)([O-])[O-])[C@@H](O)C(=O)NCCC(=O)NCCS

The same reaction in each source database:
- KEGG: Acetyl-CoA + 2 Malonyl-CoA <=> Triacetate lactone + 3 CoA + 2 CO2
- MetaCyc: H+ + acetyl-CoA + 2 malonyl-CoA => triacetate lactone + 3 coenzyme A + 2 CO2
- Rhea: 2 malonyl-CoA + acetyl-CoA + 2 H(+) = triacetate lactone + 2 CO2 + 3 CoA
- SABIO-RK: Acetyl-CoA + 2 Malonyl-CoA = 3 Coenzyme A + 2 CO2 + Triacetate lactone
- ModelSEED: Acetyl-CoA + 2 H+ + 2 Malonyl-CoA = 3 CoA + 2 CO2 + Triacetate lactone

Names: R06510; [acyl-carrier-protein] S-malonyltransferase; chalcone synthase
EC numbers: 2.3.1; 2.3.1.39 ([acyl-carrier-protein] S-malonyltransferase); 2.3.1.74 (chalcone synthase)
Source identifiers: KEGG R06510, MetaCyc RXN-7404, Rhea 63068, SABIO-RK 6086, ModelSEED rxn04368
MetaNetX MNXR110312
